Compound: m-Benzenesulfonium diazonium chloride
KEGG compound C13689

## Properties
Formula: C6H5N2O3S. Cl
Exact mass: 219.9709
Mol weight: 220.6335

## Cross-references
PubChem: 586278
ChEBI: 35086
NIKKAJI: J2.786.083D
